Organism: Solanum lycopersicum (Tomato) (Lycopersicon esculentum)

Sub-pathway: putrescine from N-carbamoylputrescine (amidase route)
Step 1 of 1: N-carbamoylputrescine amidase, gene CPA, UniProt Q9XGI9, EC 3.5.1.53
  N-carbamoylputrescine + H2O + 2 H(+) = putrescine + NH4(+) + CO2 [RHEA:22284]

Pathway: putrescine biosynthesis via agmatine pathway (amine and polyamine biosynthesis) in Solanum lycopersicum (Tomato) (Lycopersicon esculentum).
